Causal activity model. Organism: Danio rerio.

1. activity of telo2 [mutant phenotype: PMID 35385752]
   is causally upstream of or within liver regeneration [mutant phenotype: PMID 35385752]

Gene products: telo2

Model: Liver regeneration enabled by telo2 Drer